CYP4F22
Organism: Homo sapiens
Identifier: Q6NT55
Protein name: Ultra-long-chain fatty acid omega-hydroxylase

Regulation collected from pathway and interaction resources:
- NR1I2 (Nuclear receptor subfamily 1 group I member 2) induces transcription of CYP4F22 [HTRI, HTRIdb, DoRothEA confidence D; PMID 19129222]

Intercellular roles and location: intracellular, receptor, transmembrane, transmembrane predicted